Regulation of mTOR on Th9 cell differentiation
The Regulatory Effects of mTOR Complexes in the Differentiation and Function of CD4+ T Cell Subsets. Peng Wang, et al. J Immunol Res. 2020;2020:3406032. PMC7195637, F7

The regulation of mTOR on Th9 cell differentiation. Th9 cell differentiation is positively regulated by mTORC1 and mTORC2. mTORC1 positively regulates Th9 cell differentiation through the HIF1α-dependent glycolytic pathway and promotes the histone acetylation of IL-9 promoter. mTORC2 positively regulates IL-9 and Th9 cell differentiation mainly via the AKT-FoxO1 signaling pathway. mTORC2 also could regulate the expression of IRF4 through a FoxO1/FoxO3a-independetn pathway, while the detailed mechanism has not been illuminated.

Possible Homo sapiens genes, matched automatically to the figure's text: DEPTOR, HIF1A, IRF4, FOXO1
